KDO(2)-lipid A biosynthesis in Brucella suis biovar 1 (strain 1330)

Class: Glycolipid biosynthesis

Member: Acyl carrier protein AcpXL, gene acpXL (BR0855), UniProt P63451
  Location: Cytoplasm
  Function: Carrier of the growing fatty acid chain in fatty acid biosynthesis. Is involved in the transfer of long hydroxylated fatty acids to lipid A (By similarity).
